Multifaceted role of cell cycle regulators in the coordination of growth and metabolism
The multifaceted role of cell cycle regulators in the coordination of growth and metabolism. Katharina Huber, et al. FEBS J. 2021 Jun;288(12):3813-3833. PMC8359344, F2

Participation of cell cycle regulators in metabolic pathways. The E2F‐pRB pathway is involved in several metabolic pathways. In glucose metabolism of pancreatic β‐cells E2F1 regulates Kir6.2, a key component of the KATP channel, controlling glucose‐induced insulin secretion []. Moreover, E2F1 also enhances glycolysis in bladder and prostate cancer cell lines through the SIRT6 that inhibits the transcription of several key glycolytic genes such as GLUT1 []. Furthermore, E2F1 stimulates glycolysis by upregulating the expression of the enzyme 6‐phophofructo‐2 kinase/fructose‐2,6‐bisphosphatase [, ]. E2F1 also induces expression of PDK1/4 in pancreatic cancer cells and PDK4 in the heart. PDKs inhibit PDH and thereby oxidative metabolism [, ]. In addition, associated to pRB E2F1 modulates the expression of key genes implicated in mitochondrial biogenesis or oxidative phosphorylation, such as mitochondrial topoisomerase 1 (Top1mt) [], PGC‐1α [], cytochrome c oxidase subunit 4 COX4, and cytochrome c oxidase subunit 7C [, ]. In nucleotide metabolism, E2F1 induces dihydrofolate reductase, thymidine kinase, TS and RNR [, , ]. Deletions of RB family members increase glutamine uptake and conversion to glutamate, mediated through elevated expression of the glutamine transporter ASCT2 and GLS1 activity in MEF [] and upregulate enzymes involved in elongation, long chain fatty acid family member 6, and desaturation of fatty acids by stearoyl‐CoA desaturase 1 []. Cyclin D1 has an E2F1‐independent role in the control of oxidative metabolism. It directly modulates the activity of the transcription factor NRF1, the mitochondrial voltage‐dependent anion channel [, ], mitochondrial electron transport chain components COX and ATP synthase [] thereby inhibiting oxidative phosphorylation. In addition, cyclin D1 inhibits HKII and pyruvate kinase (PK), which are involved in the glycolysis pathway as well as the lipogenic enzymes acetyl‐CoA carboxylase and fatty acid synthase levels []. In adipocytes, cyclin D3‐CDK4 complex phosphorylates IRS2 at serine 388, thereby creating a positive feedback loop that maintains adipocyte insulin signaling []. In addition, the CDK4 also represses FAO in an E2F1‐independent manner through direct phosphorylation and inhibition of AMPKα2. Cyclin D3–CDK6 kinase phosphorylates and inhibits the catalytic activity of two key enzymes in the glycolytic pathway, 6‐phosphofructokinase (isoform PFKP) and pyruvate kinase (isoform PKM2) in T‐cell acute lymphoblastic leukemia []. Interactions between the cell cycle machinery and metabolic enzymes indicated by arrows may be either direct or indirect. Color codes represent proteins belonging to the cell cycle machinery (red) or to metabolic pathways (yellow).

Possible Homo sapiens genes, matched automatically to the figure's text: E2F1, SIRT6, ELOVL6, IRS2, FAS, GLS, DHFR
Possible Mus musculus genes, matched automatically to the figure's text: da, E2f1, Hk, pk, Sirt6, Elovl6, Irs2, Scd1, Acc, Fas, Gls, Dhfr, tk
